Molecular mechanisms of cisplatin resistance in cervical cancer.
Molecular mechanisms of cisplatin resistance in cervical cancer. Haiyan Zhu, et al. Drug Des Devel Ther. 2016;10:1885-1895. PMC4907638, F2

Inactivation of apoptosis pathway and CPR in cervical cancer.Note: Multiple molecules and signaling pathways that inhibit apoptosis can lead to CPR.Abbreviations: CPR, cisplatin resistance; MAPK, mitogen-activated protein kinases; NF-κB, nuclear factor-κB; TNFAIP8, tumor-necrosis-factor-α-induced protein 8.
